ZNF365: innate immunity interactions
Curated in InnateDB. Organism: Homo sapiens.

- APP physically associates with ZNF365 (physical association). protein array, PMID 21832049